Organism: Salmonella heidelberg (strain SL476)

Member: Acyl carrier protein, gene acpP (SeHA_C1310), UniProt B4TFH1
  Location: Cytoplasm
  Function: Carrier of the growing fatty acid chain in fatty acid biosynthesis.
  Evidence for the pathway: by sequence model
Member: 3-hydroxydecanoyl-[acyl-carrier-protein] dehydratase, gene fabA (SeHA_C1176), UniProt B4TDZ4, EC 4.2.1.59, 5.3.3.14
  a (3R)-hydroxyacyl-[ACP] = a (2E)-enoyl-[ACP] + H2O [RHEA:13097]
  (3R)-hydroxydecanoyl-[ACP] = (2E)-decenoyl-[ACP] + H2O [RHEA:41860]
  (2E)-decenoyl-[ACP] = (3Z)-decenoyl-[ACP] [RHEA:23568]
  Location: Cytoplasm
  Evidence for the pathway: by sequence model

Pathway: fatty acid biosynthesis (lipid metabolism) in Salmonella heidelberg (strain SL476).
